Organism: Arabidopsis thaliana
Source: AraCyc 15.0

Reactions in order:
1. geranylgeranyl diphosphate + H2O => (E,E)-geranyllinalool + diphosphate (EC 4.2.3.144)
   enzyme: (E,E)-geranyllinalool synthase, encoded by AT1G61120.1; evidence: experimental, PMID 18398052
2. H+ + (E,E)-geranyllinalool + NADPH + oxygen => 4,8,12-trimethyl-1,3,7,11-tridecatetraene + but-1-en-3-one + NADP+ + 2 H2O (EC 1.14.14.58)
   enzyme: TMTT synthase, encoded by CYP82G1 (AT3G25180.1); Km (E,E)-geranyllinalool 2.68 µM; evidence: experimental, PMID 21088219. Note: The kcat for (E,E)-geranyllinalool is 0.11 +/- 0.01 s^-1, the kcat / KM for (E,E)-geranyllinalool is 0.05 +/- 0.01 s^-1 μM^-1 and the Vmax is 16.37 +/- 0.78 pkat/mg [PMID 21088219].

Genes (2): TPS04, CYP82G1

This is the pathway (E,E)-4,8,12-trimethyltrideca-1,3,7,11-tetraene biosynthesis

Identifier: PWY-6668
Synonyms: TMTT biosynthesis
Pathway class: Terpenoid Biosynthesis
Evidence: experimental
References: PMID 16786318, 18398052, 10952311

Summary:
General Background

4,8,12-trimethyl-1,3,7,11-tridecatetraene (TMTT) is a volatile homoterpene implicated in attracting pollinators or defending against heribivores in many plant species including Phaseolus lunatus (lima bean), Arabidopsis thaliana col, and Solanum lycopersicum (tomato) [PMID 18842097, 21088219, 10952311, 16786318, 11710601]. In some cases, this volatile compound can participate in tritrophic interactions. For example, in Arabidopsis thaliana col leaf damage by the specialist herbivore pest Pieris rapae can lead to TMTT production which then attracts the parasitoid wasp Cotesia rubecula to feed on P. rapae larvae and to reduce herbivore-induced damage [PMID 11710601].

About This Pathway

The GGPP isoprenoid precursor to this pathway is first acted on by a terpene synthase to form (E,E)-geranyllinalool. TMTT is synthesized next through the activity of a cytochrome p450 monooxygenase, but, the exact mechanism of enzyme action is still being investigated. For instance, it is possible that CYP82G1, a p450 enzyme from Arabidopsis, may promote the direct transformation of (E,E)-geranyllinalool to TMTT with the concomittant release of but-1-en-3-one as depicted in this pathway diagram. However, this reaction is labeled a "hypothetical" because the formation of but-1-en-3-one has not been detected in yeast overexpressing CYP82G1. It is also possible that a two-step conversion may occur that includes the formation of intermediate C-18 compound (E,E)-farnesylacetone, but this intermediate has also not been observed in yeast studies using CYP82G1 nor did it act as a good substrate for that enzyme [PMID 21088219]. However, (E,E)-farnesylacetone has been detected to exist in numerous plant species such as Commiphora parvifolia and Salvia hierosolymitana [PMID 20335939, 19935471]. Several researchers have examined this (E,E)-geranyllinalool to TMTT chemical conversion in different plants (see refs in [PMID 21088219]), but further work will be required to clarify the exact manner in which the final step of this pathway is executed. 

Several lines of evidence suggest that multiple layers of regulation contribute to the control of CYP82G1 and the biosynthesis of TMTT. For example, GES and CYP82G1 both have increased transcript levels in response to treatment with a fungal peptide elicitor [PMID 21088219]. Also, interestingly, mutants that lack CYP82G1 fail to make TMTT but do not accumulate its precursor (E,E)-geranyllinalool suggesting that some sort of feedback inhibition may control the flux into this pathway [PMID 21088219]. In addition, TMTT production depends, in an unknown way, on the jasmonate-signalling associated F-box protein COI1 [PMID 21088219].
